itaconate biosynthesis I

Organisms with evidence: Homo sapiens, Aspergillus terreus
Source: MetaCyc
The source copy stores no step order; order and directions below are inferred from shared metabolites.

Steps:
1. cis-aconitate => cis-aconitate [out] (TRANS-RXN-375)
   enzyme: cis-aconitate transporter, gene not recorded
2. cis-aconitate + H+ => itaconate + CO2 (EC 4.1.1.6; ACONITATE-DECARBOXYLASE-RXN)
   enzyme: cis-aconitate decarboxylase [Homo sapiens], encoded by IRG1 (A6NK06)
   enzyme: cis-aconitate decarboxylase [Aspergillus terreus], encoded by CAD1 (B3IUN8); inhibited by Cu2+, Zn2+, Hg2+, p-chloromercuribenzoate; located in cytosol

Genes (2): IRG1, CAD1

Identifier: PWY-5750
Pathway class: Itaconate Biosynthesis
Expected taxonomic range: Opisthokonta
Key reactions: cis-aconitate decarboxylase
